Pathway: protein lipoylation via endogenous pathway
Organism: Bartonella bacilliformis (strain ATCC 35685 / KC583 / Herrer 020/F12,63)

Class: Protein modification

Sub-pathway: protein N(6)-(lipoyl)lysine from octanoyl-[acyl-carrier-protein]
Step 1 of 2: Octanoyltransferase, gene lipB (BARBAKC583_0898), UniProt A1UT80, EC 2.3.1.181
  octanoyl-[ACP] + L-lysyl-[protein] = N(6)-octanoyl-L-lysyl-[protein] + holo-[ACP] + H(+) [RHEA:17665]
  Location: Cytoplasm
  Function: Catalyzes the transfer of endogenously produced octanoic acid from octanoyl-acyl-carrier-protein onto the lipoyl domains of lipoate-dependent enzymes. Lipoyl-ACP can also act as a substrate although octanoyl-ACP is likely to be the physiological substrate.
  Evidence for the pathway: by sequence model
Step 2 of 2: Lipoyl synthase, gene lipA (BARBAKC583_0538), UniProt A1USA0, EC 2.8.1.8
  [[Fe-S] cluster scaffold protein carrying a second [4Fe-4S](2+) cluster] + N(6)-octanoyl-L-lysyl-[protein] + 2 oxidized [2Fe-2S]-[ferredoxin] + 2 S-adenosyl-L-methionine + 4 H(+) = [[Fe-S] cluster scaffold protein] + N(6)-[(R)-dihydrolipoyl]-L-lysyl-[protein] + 4 Fe(3+) + 2 hydrogen sulfide + 2 5'-deoxyadenosine + 2 L-methionine + 2 reduced [2Fe-2S]-[ferredoxin] [RHEA:16585]
  Cofactors: [4Fe-4S] cluster
  Location: Cytoplasm
  Function: Catalyzes the radical-mediated insertion of two sulfur atoms into the C-6 and C-8 positions of the octanoyl moiety bound to the lipoyl domains of lipoate-dependent enzymes, thereby converting the octanoylated domains into lipoylated derivatives.
  Evidence for the pathway: by sequence model
